(1R,3R)-chrysanthemal + NADP(+) + H2O = (1R,3R)-chrysanthemate + NADPH + 2 H(+)
Rhea reaction RHEA:60716

Left side:
- (1R,3R)-chrysanthemal [(R,R)-chrysanthemal]: CHEBI:143899; formula C10H16O, charge 0; SMILES CC(C)=C[C@@H]1[C@@H](C=O)C1(C)C
- NADP(+) [NADP(3−)]: CHEBI:58349; formula C21H25N7O17P3, charge -3; SMILES NC(=O)c1ccc[n+]([C@@H]2O[C@H](COP(=O)([O-])OP(=O)([O-])OC[C@H]3O[C@@H](n4cnc5c(N)ncnc54)[C@H](OP(=O)([O-])[O-])[C@@H]3O)[C@@H](O)[C@H]2O)c1
- H2O [water]: CHEBI:15377; formula H2O, charge 0; SMILES O
Right side:
- (1R,3R)-chrysanthemate [(R,R)-chrysanthemate]: CHEBI:143900; formula C10H15O2, charge -1; SMILES CC(C)=C[C@@H]1[C@@H](C(=O)[O-])C1(C)C
- NADPH [NADPH(4−)]: CHEBI:57783; formula C21H26N7O17P3, charge -4; SMILES NC(=O)C1=CN([C@@H]2O[C@H](COP(=O)([O-])OP(=O)([O-])OC[C@H]3O[C@@H](n4cnc5c(N)ncnc54)[C@H](OP(=O)([O-])[O-])[C@@H]3O)[C@@H](O)[C@H]2O)C=CC1
- 2 x H(+) [hydron]: CHEBI:15378; formula H, charge 1; SMILES [H+]
Reaction SMILES (left to right): CC(C)=C[C@@H]1[C@@H](C=O)C1(C)C.NC(=O)C1=CC=C[N+]([C@@H]2O[C@H](COP(=O)([O-])OP(=O)([O-])OC[C@H]3O[C@@H](N4C=NC5=C4N=CN=C5N)[C@H](OP(=O)([O-])[O-])[C@@H]3O)[C@@H](O)[C@H]2O)=C1.[H]O[H]>>CC(C)=C[C@@H]1[C@@H](C(=O)[O-])C1(C)C.NC(=O)C1=CN([C@@H]2O[C@H](COP(=O)([O-])OP(=O)([O-])OC[C@H]3O[C@@H](N4C=NC5=C4N=CN=C5N)[C@H](OP(=O)([O-])[O-])[C@@H]3O)[C@@H](O)[C@H]2O)C=CC1.[H+].[H+]
Status: approved, chemically balanced.
Gene Ontology function: GO:0033721 aldehyde dehydrogenase (NADP+) activity
Specific form of: an aldehyde + NADP(+) + H2O = a carboxylate + NADPH + 2 H(+) (RHEA:11888)

Enzymes curated in Swiss-Prot (1 proteins, 1 organisms):
- Tanacetum cinerariifolium (Dalmatian daisy) (Chrysanthemum cinerariifolium): ALDH1, Aldehyde dehydrogenase 1 (A0A2I7G3B0; physiological direction left-to-right; experimental; PMID:29122986)

Literature: PMID:29122986
